Organism: Homo sapiens
Source: miRTarBase
Content: experimentally tested microRNA to target interactions; genes are those of the organism named

Weak evidence from HITS-CLIP, PMID 19536157 (1):
PRKX

Weak evidence from HITS-CLIP, PMID 23313552 (5):
RAB13, RAD51, ACOT2, QNG1, EXOSC2

Weak evidence from HITS-CLIP, PMID 23824327 (22):
- WDR37 (WD repeat domain 37)
- MUC20 (mucin 20, cell surface associated)
- ELFN1 (extracellular leucine rich repeat and fibronectin type III domain containing 1)
- STX1B (syntaxin 1B)
- LRPAP1 (LDL receptor related protein associated protein 1)
- MATN1 (matrilin 1)
- TMEM154 (transmembrane protein 154)
- TFAM (transcription factor A, mitochondrial)
- HS6ST3 (heparan sulfate 6-O-sulfotransferase 3)
- GNA14 (G protein subunit alpha 14)
- DNAL1 (dynein axonemal light chain 1)
- MPP2 (MAGUK p55 scaffold protein 2)
- SLC36A1 (solute carrier family 36 member 1)
- SHE (Src homology 2 domain containing E)
- CFAP65 (cilia and flagella associated protein 65)
- RPL7L1 (ribosomal protein L7 like 1)
- RD3 (RD3 regulator of GUCY2D)
- RBBP4 (RB binding protein 4, chromatin remodeling factor)
- GOLGA2 (golgin A2)
- NUP85 (nucleoporin 85)
- SNAPC3 (small nuclear RNA activating complex polypeptide 3)
- FAM174B (family with sequence similarity 174 member B)

Weak evidence from HITS-CLIP, PMID 24906430 (4):
NSUN3, RRP36, SLC1A5, SLFN5

Weak evidence from HITS-CLIP, PMID 27418678 (1):
EFHC2

Weak evidence from PAR-CLIP, PMID 20371350 (1):
- SUSD1 (sushi domain containing 1)

Weak evidence from PAR-CLIP, PMID 22012620 (2):
- DYRK2 (dual specificity tyrosine phosphorylation regulated kinase 2)
- GPR173 (G protein-coupled receptor 173)

Weak evidence from PAR-CLIP, PMID 22100165 (1):
GLRA2

Weak evidence from PAR-CLIP, PMID 23446348 (1):
RCAN3

Weak evidence from PAR-CLIP, PMID 23592263 (2):
- H2AC12 (H2A clustered histone 12)
- S1PR3 (sphingosine-1-phosphate receptor 3)

Weak evidence from PAR-CLIP, PMID 24398324 (1):
- CLEC2D (C-type lectin domain family 2 member D)

Weak evidence from PAR-CLIP, PMID 26701625 (2):
- TOR4A (torsin family 4 member A)
- TRAF7 (TNF receptor associated factor 7)

Weak evidence from PAR-CLIP, PMID 27292025 (2):
GIGYF1, POLDIP2

microRNA: hsa-miR-6767-3p
